MNXR101506: Glucan 1,3-alpha-glucosidase (g2m8masn)

Reaction: D-glucose (MNXM1364061) + (alpha-D-Glucosyl)-(alpha-D-mannosyl)8-beta-D-mannosyl-diacetylchitobiosyl-L-asparagine (protein) (MNXM5381) = (alpha-D-Glucosyl)2-(alpha-D-mannosyl)8-beta-D-mannosyl-diacetylchitobiosyl-L-asparagine (protein) (MNXM6531) + H2O (WATER)
Not balanced or not checked.

The same reaction in each source database:
- BiGG MG2_c (Glucan 1,3-alpha-glucosidase (g2m8masn)): D-Glucose + (alpha-D-Glucosyl)-(alpha-D-mannosyl)8-beta-D-mannosyl-diacetylchitobiosyl-L-asparagine (protein) = H2O H2O + (alpha-D-Glucosyl)2-(alpha-D-mannosyl)8-beta-D-mannosyl-diacetylchitobiosyl-L-asparagine (protein)
- BiGG MG2er (Mannosyl-oligosaccharide glucosidase, endoplasmic reticulum): (alpha-D-Glucosyl)-(alpha-D-mannosyl)8-beta-D-mannosyl-diacetylchitobiosyl-L-asparagine (protein) + D-Glucose = H2O H2O + (alpha-D-Glucosyl)2-(alpha-D-mannosyl)8-beta-D-mannosyl-diacetylchitobiosyl-L-asparagine (protein)
